Dnmt3b (DNA methyltransferase 3B)
Mus musculus, TRRUST v2

Content: regulatory links found by sentence-based text mining and checked by hand

Repressed targets (2):
- Nanog (Nanog homeobox): PMID 17938196
- Pou5f1 (POU domain, class 5, transcription factor 1): PMID 17938196

Targets, direction not stated (1):
- Vtn (vitronectin): PMID 17579209
